A lipid-related gene of Arabidopsis thaliana (LIPID MAPS Proteome Database).

EC Number: 3.1.1.-
Similarity: Belongs to the 'GDSL' lipolytic enzyme family. {ECO:0000305}.
Subcellular Location: Secreted {ECO:0000305}.
BioCyc pathways: triacylglycerol degradation
GO function: lipase activity (IEA)
GO process: lipid catabolic process (IEA)
GO component: extracellular region (IEA)
Domains: Lipase, GDSL; Lipase, GDSL, active site

Name of this entry: AT5G55050, GDSL esterase/lipase (Arabidopsis thaliana).